Avermectin B2b monosaccharide (cpd08754) in ModelSEED biochemistry

formula C40H60O12, charge 0, mass 732.0; SMILES CO[C@H]1C[C@H](O[C@@H]2/C(C)=C/C[C@@H]3C[C@@H](C[C@]4(C[C@H](O)[C@H](C)[C@@H](C(C)C)O4)O3)OC(=O)[C@@H]3C=C(C)[C@@H](O)[C@H]4OC/C(=C\C=C\[C@@H]2C)[C@]43O)O[C@@H](C)[C@@H]1O; InChIKey YIPLIYLHPUXRMG-XUSSLDSFSA-N

KEGG C11957

Formed in:
- dTDP-L-oleandrose + Avermectin B2b aglycone <=> H+ + dTDP + Avermectin B2b monosaccharide (rxn04353, EC 2.4.1.-)
Consumed in:
- dTDP-L-oleandrose + Avermectin B2b monosaccharide <=> H+ + dTDP + Avermectin B2b (rxn04354, EC 2.4.1.-)